A glycan

Properties
  Composition: (GalNAc)1 (Glc)1 (Man)3 (*)2

Classification
  O-antigens > Escherichia

This glycan is Escherichia coli O73 O-antigen.
KEGG glycan G12998
Also called: (GalNAc)1 (Glc)1 (Man)3 (*)2

Cross-references
  CCSD
  GlyTouCan: G92727DW
  JCGGDB: JCGG-STR029362

References
  Weintraub A et al. Structural studies of the O-antigenic polysaccharide of an enteroaggregative Escherichia coli strain. Eur J Biochem 213:859-64 (1993) PMID:7682949
